One subsystem of Larocque2014 - Metabolic reconstruction of Clostridium difficile pathogenic strain 630 (iMLTC806cdf) (BioModels MODEL1409240004), a genome-scale metabolic model of Clostridioides difficile 630: 21 reactions.

1. (S)-3-hydroxybutanoyl-CoA:NADP+ oxidoreductase, EC 1.1.1.157
   NADP+ + (S)-3-hydroxybutanoyl-CoA <-> H+ + NADPH + acetoacetyl-CoA  (cytosol)

2. trans-2-enoyl-CoA reductase (NADP+), EC 1.3.8.1
   H+ + NADPH + crotonoyl-CoA -> NADP+ + butanoyl-CoA  (cytosol)

3. butanal:NADP+ oxidoreductase (CoA-acylating), EC 1.2.1.57
   H+ + NADPH + butanoyl-CoA -> CoA + butanal + NADP+  (cytosol)

4. oxidoreductase acting on the CH-OH group of donors with NAD+ as acceptor, EC 1.1.1.1
   NADH + H+ + butanal -> NAD+ + n-butanol  (cytosol)

5. oxidoreductase acting on the CH-OH group of donors with NADP+ as acceptor, EC 1.1.1.-
   H+ + butanal + NADPH <-> n-butanol + NADP+  (cytosol)

6. butanoyl-CoA:acetate CoA-transferase, EC 2.8.3.8
   butanoyl-CoA + acetate -> acetyl-CoA + 2-butanoate  (cytosol)

7. acetyl-CoA:4-hydroxybutanoate CoA-transferase, EC 2.8.3.-
   acetyl-CoA + 4-hydroxybutyrate -> acetate + 4-hydroxybutanoyl-CoA  (cytosol)

8. 4-hydroxybutanoyl-CoA hydro-lyase, EC 4.2.1.120
   4-hydroxybutanoyl-CoA -> H2O + vinylacetyl-CoA  (cytosol)

9. vinylacetyl-CoA delta3-delta2-isomerase, EC 5.3.3.3
   vinylacetyl-CoA -> crotonyl-CoA  (cytosol)

10. butanal:NAD+ oxidoreductase (CoA-acylating), EC 1.2.1.57
   NADH + H+ + butanoyl-CoA -> CoA + NAD+ + butanal  (cytosol)

11. phosphate butyryltransferase, EC 2.3.1.19
   phosphate + butanoyl-CoA -> CoA + butanoyl phosphate  (cytosol)

12. butyrate kinase, EC 2.7.2.7
   ADP + butanoyl phosphate -> ATP + 2-butanoate  (cytosol)

13. succinate semialdehyde hydrogenase, EC 1.1.1.61
   NADH + H+ + succinate semialdehyde <-> NAD+ + 4-hydroxybutyrate  (cytosol)

14. (R)-3-hydroxybutanoate:NAD+ oxidoreductase, EC 1.1.1.30
   NAD+ + (R)-3-hydroxybutanoate <-> NADH + H+ + acetoacetate  (cytosol)

15. carbonate hydro-lyase, EC 4.2.1.1
   H2O + CO2 -> H+ + bicarbonate  (cytosol)

16. 2-acetolactate decarboxylation, EC 0.0.0.0
   2-acetolactate + oxidized electron acceptor -> diacetyl + reduced electron acceptor + CO2  (cytosol)

17. (S)-acetoin:NAD+ oxidoreductase, EC 1.1.1.304
   diacetyl + NADH + H+ -> NAD+ + (S)-acetoin  (cytosol)

18. (R)-acetoin racemase, EC 5.1.2.4
   (R)-acetoin <-> (S)-acetoin  (cytosol)

19. (R)-acetoin:NAD+ oxidoreductase, EC 1.1.1.303
   diacetyl + NADH + H+ -> NAD+ + (R)-acetoin  (cytosol)

20. acetolactate decarboxylase, EC 4.1.1.5
   2-acetolactate <-> CO2 + (R)-acetoin  (cytosol)

21. Glutaconyl-CoA carboxy-lyase, EC 4.1.1.70
   glutaconyl-CoA -> CO2 + crotonyl-CoA  (cytosol)

Subsystem: Butanoate metabolism